SAMD4A (sterile alpha motif domain containing 4A)
Signalling relations curated in SPIKE. Organism: Homo sapiens.

Interacts with: SFN [PMID 15778465]; YWHAG (Y2H) [PMID 15324660, 17145710]